Measured equilibrium constants and enthalpies of enzyme-catalysed reactions
D-arabino-Hex-3-ulose 6-phosphate = D-Fructose 6-phosphate
  +74FER
  - K' 188, T 303.15 K, pH 7, rating E

Thermodynamics of the reactions of 3-Hexulose-6-Phosphate Isomerase (EC 5.3.1.27), NIST TECRDB.